4-Carboxy-2-hydroxymuconate semialdehyde (cpd02734) in ModelSEED biochemistry

formula C7H4O6, charge -2, mass 184.0; SMILES O=C/C=C(\C=C(\O)C(=O)[O-])C(=O)[O-]; InChIKey YOMOLPRSDGXHCY-CLLRDSTBSA-L

Synonyms: (2E,4E)-2-hydroxy-4-(2-oxoethylidene)pent-2-enedioate; 2-hydroxy-4-carboxymuconate-6-semialdehyde; 4-Carboxy-2-hydroxy-cis,cis-muconate 6-semialdehyde; 4-carboxy-2-hydroxy-cis,cis-muconate 6-semialdehyde; 4-carboxy-2-hydroxy-cis,cis-muconate 6-semialdehyde dianion; 4-carboxy-2-hydroxy-muconate semialdehyde; 4-carboxy-2-hydroxymuconate-6-semialdehyde; HCMS

KEGG C04484; MetaCyc CPD-87; ChEBI 58358

Formed in:
- O2 + Protocatechuate => H+ + 4-Carboxy-2-hydroxymuconate semialdehyde (rxn01193, EC 1.13.11.8)
Consumed in:
- H2O + NADP + 4-Carboxy-2-hydroxymuconate semialdehyde => NADPH + 2 H+ + 4-Carboxy-2-hydroxy-cis,cis-muconate (rxn03078, EC 1.1.1.312, 1.2.1.45)
- H2O + 4-Carboxy-2-hydroxymuconate semialdehyde <=> Formate + H+ + 4-Carboxy-2-oxo-4-pentanoate (rxn03096, EC 3.7.1.-)
- 4-Carboxy-2-hydroxymuconate semialdehyde => 2-Hydroxy-2-hydropyrone-4,6-dicarboxylate (rxn03097, EC 5.5.1.1)
- H2O + 4-Carboxy-2-hydroxymuconate semialdehyde => Formate + H+ + 4-Methylene-2-oxoglutarate (rxn11610, EC 3.7.1.-)